Automatic matches of the figure's words to Homo sapiens gene names (unchecked): PRKAA1, PRKAA2, PRKAB1, PRKAB2, PRKAG1, PRKAG2, PRKAG3, NLRP3, STS, PYCARD

Caption: The Role of NLRP3 Inflammasome via mitochondrial damage in SIMD. Mitochondrial damage leads to the accumulation of ROS within the cell. ROS are released into the cytoplasm, where they interact with NLRP3 proteins, thereby triggering the activation of the NLRP3 inflammasome. Impaired mitochondria can also induce a high influx of Ca2+ through the mitochondrial calcium uniporter and produce large amounts of ROS, leading to the release of mtDNA into the cytoplasm, which further activates the NLRP3 inflammasome and induces apoptosis. However, the activation of the kinase 1/Parkin pathway promotes the removal of damaged and dysfunctional mitochondria, reduces the levels of ROS and mtDNA, and inhibits the activity of the NLRP3 inflammasome. After mitochondrial damage, cardiolipin redistributes to the outer mitochondrial membrane and directly interacts with the LRR domain of NLRP3 to activate the inflammasome
Paper: Mechanisms and Targeted Therapeutic Strategies in Sepsis-Induced Myocardial Dysfunction: The Role of NLRP3 Inflammasome-Mediated Inflammation. Yuan-Yuan Yu, et al. J Inflamm Res. 2025;18(NA). PMC12240000, F3
Pathway figure: NLRP3 Inflammasome via mitochondrial damage in SIMD
